# IFNA14
Organism: Homo sapiens
Protein name: Interferon alpha-14

Receptors in cell-cell communication lists:
IFNAR1 (Interferon alpha/beta receptor 1): listed by CellCall (via LIANA), CellTalkDB, ConnectomeDB2025, Guide to Pharmacology (via LIANA), LRdb, NicheNet v1, NicheNet v2, OmniPath ligrecextra, Pavlicev 2017, Ramilowski 2015, connectomeDB2020, iTALK; secreted ligand; literature supported; stimulation; PMID 21856167
IFNAR2 (Interferon alpha/beta receptor 2): listed by CellCall (via LIANA), CellTalkDB, ConnectomeDB2025, Guide to Pharmacology (via LIANA), LRdb, NicheNet v1, NicheNet v2, OmniPath ligrecextra, Pavlicev 2017, Ramilowski 2015, connectomeDB2020, iTALK; secreted ligand; literature supported; stimulation; PMID 21856167, 8969169
IFNAR1+IFNAR2: listed by CellCall (via LIANA), CellChatDB (via LIANA), CellChatDB v2, CellPhoneDB v5, Cellinker (via LIANA), ICELLNET (via LIANA), ICELLNET v2, LIANA consensus, OmniPath ligrecextra; IFN-I signalling; secreted signaling; KEGG: hsa04060; Signaling by Interferon; ligand-receptor; Cytokine: type 2; PMID 15032600, 21856167
IFNA2+IFNAR1+IFNAR2: listed by CellPhoneDB (via LIANA), OmniPath ligrecextra